Curated chemical-gene interactions, Comparative Toxicogenomics Database
Organism: Homo sapiens

The compound results in decreased activity of protein:
- CYP1A2 (PMID 11465391)

Interactions in context:
- [CYP1A2 protein results in increased metabolism of 1,7-dimethylxanthine] which results in increased chemical synthesis of the compound (PMID 19215233)
- XDH protein alternative form results in increased metabolism of the compound (PMID 19215233)
- [XDH protein alternative form results in increased metabolism of the compound] which results in increased chemical synthesis of 1-methyluric acid (PMID 19215233)

Effects on cell and tissue processes:
- [[Polystyrenes results in increased abundance of Microplastics] which affects metabolic process] which results in increased abundance of the compound, in Liver, Epithelial Cells, Cell Line, Transformed (PMID 38065500)
- [[Quercetin affects xenobiotic catabolic process] which affects the metabolism of Caffeine] which results in decreased abundance of the compound, in Plasma (PMID 19215233)
- [[Quercetin affects xenobiotic catabolic process] which affects the metabolism of Caffeine] which results in decreased abundance of the compound, in Urine (PMID 19215233)

Compound: 1-methylxanthine (MeSH C053085)
